Ligand: PLXNB3
Organism: Homo sapiens
Protein name: Plexin-B3

Receptors in cell-cell communication lists:
- SEMA5A (Semaphorin-5A): listed by Baccin 2019 (via LIANA), HPMR (via LIANA), NicheNet v1; most lists have ligand and receptor the other way round; predicted
- MET (Hepatocyte growth factor receptor): listed by NicheNet v1; predicted
- MST1R (Macrophage-stimulating protein receptor): listed by NicheNet v1; predicted
- SEMA4G (Semaphorin-4G): listed by Cellinker (via LIANA)